A KEGG ortholog group

Functional classification:
* KEGG Orthology (KO) > Brite Hierarchies > Protein families: signaling and cellular processes > Transporters
* Transporters > Other transporters > Pores ion channels

The ortholog described above: outer membrane protein assembly factor BamC
KEGG ortholog K07287
Symbol: bamC

Genes in model organisms:
* Escherichia coli K-12 MG1655: bamC
* Pseudomonas aeruginosa PAO1: PA1011

Cross-references:
* COG: COG3317
* TC: 1.B.33.1

References:
* Hagan CL and Kahne D. The reconstituted Escherichia coli Bam complex catalyzes multiple rounds of beta-barrel assembly. Biochemistry 50:7444-6 (2011) PMID:21823654
